(4S,4aS,12aS)-3,10,11,12a-tetrahydroxy-6-methyl-4-(methylamino)-1,12-dioxo-4a,5-dihydro-4H-tetracene-2-carboxamide (cpd35235) in ModelSEED biochemistry

formula C21H20N2O7, charge 0, mass 412.398; SMILES C[NH2+][C@@H]1C([O-])=C(C(N)=O)C(=O)[C@@]2(O)C(=O)c3c(c(C)c4cccc(O)c4c3O)C[C@@H]12; InChIKey IIHPMGDKNZPGON-QYAMTVPHSA-N

Synonyms: (1S,4aS,12aS)-3-carbamoyl-4a,6,7-trihydroxy-11-methyl-1-(methylazaniumyl)-4,5-dioxo-1,4,4a,5,12,12a-hexahydrotetracen-2-olate; 4-methylamino-4-de(dimethylamino)anhydrotetracycline; 4-methylamino-4-dedimethylamino-anhydrotetracycline

MetaCyc CPD-19271; ChEBI 133696

Formed in:
- S-Adenosyl-L-methionine + 4-Dedimethyl-6-dehydro-anhydrotetracycline <=> S-Adenosyl-homocysteine + H+ + (4S,4aS,12aS)-3,10,11,12a-tetrahydroxy-6-methyl-4-(methylamino)-1,12-dioxo-4a,5-dihydro-4H-tetracene-2-carboxamide (rxn41754, EC 2.1.1.335)
Consumed in:
- S-Adenosyl-L-methionine + (4S,4aS,12aS)-3,10,11,12a-tetrahydroxy-6-methyl-4-(methylamino)-1,12-dioxo-4a,5-dihydro-4H-tetracene-2-carboxamide <=> S-Adenosyl-homocysteine + H+ + Anhydrotetracycline (rxn48008)